Organism: Saccharomyces cerevisiae S288C
Source: YeastPathways SGD 22.5

Reaction steps:
1. D-xylulose + ATP => H+ + D-xylulose 5-phosphate + ADP (EC 2.7.1.17)
   enzyme: xylulokinase, encoded by XKS1 (YGR194C); Km D-xylulose 5-phosphate 1300 µM, ADP 280 µM, ATP 1550 µM, D-xylulose 310 µM; evidence: computational, experimental, PMID 9595677, 10981687

Genes (1): XKS1

Pathway name: xylulose degradation

Identifier: PWY3O-5
Pathway class: Sugars Degradation
Linked pathways: D-xylulose 5-phosphate -> pentose phosphate pathway (non-oxidative branch); D-xylulose -> xylose metabolism
References: PMID 16345828, 10981687, 20171088, 18555359, 16348083, 15184173, 9595677

Summary:
Xylulose is a pentose sugar and a fermentable carbon source in S. cerevisiae. While xylulose is not abundant in nature, many organisms produce it as an intermediate in metabolism of xylose, the most naturally abundant sugar after glucose. In many xylose-utilizing species of yeast, degradation of xylose proceeds through its conversion to xylulose, phosphorylation to xylulose-5-phosphate, and subsequent metabolism in the pentose phosphate pathway. Although enzyme activities for all necessary steps in xylose utilization have been detected in S. cerevisiae, the conversion of xylose to xylulose does not occur at a rate sufficient for growth on xylose in this species. As a consequence, S. cerevisiae can utilize xylulose but not xylose for growth and carbon in vivo.

S. cerevisiae ferments xylulose at a rate ten times lower than for glucose. The rate-limiting step of xylulose utilization is catalyzed by xylulokinase (Xks1p), which phosphorylates xylulose for subsequent incorporation into the pentose phosphate pathway. XKS1 expression in S. cerevisiae is generally low and is not induced in the presence of xylose or xylulose. While some studies show that overexpressing XKS1 improves growth on xylulose, others report that XKS1 overexpression is toxic when cells are grown on xylulose as the sole carbon source.

References: [PMID 20171088][PMID 18555359][PMID 16348083][PMID 15184173][PMID 10981687][PMID 9595677]
